SFI1 (Sfi1 homolog, spindle assembly associated (yeast))
Signalling relations curated in SPIKE. Organism: Homo sapiens.

- Interacts with: KRT19 (IP) [PMID 16189514]; MDFI (IP) [PMID 16713569]; CETN2 (IP) [PMID 14504268, 16189514]